Text mining of the figure suggests these Homo sapiens genes: BCR, ADO, CD40, CD83, NR4A1, NR4A2, NR4A3, TLR10, MTOR
Text mining of the figure suggests these Mus musculus genes: Bcr, Ado, Cd40, Cd83, Nr4a1, Nr4a2, Nr4a3, Mtor, Tlr7, Tlr9

Caption: MZp immune functions and how they can be affected in the HIV context. MZps possess a strong Breg potential, as attested by the expression of several immunoregulatory molecules. Indeed, MZps express CD39 and CD73, which will convert the extracellular ATP into ADO. This molecule will then be uptaken by purinergic receptors such as A2A, which will induce cAMP accumulation in the cytosol and the activation of the CREB pathway. CREB will induce the expression of CREB-induced elements such as the NR4A molecules and IL-10, which will allow for the maintenance of a regulatory phenotype. The NR4As will then induce the expression of even more immunoregulatory molecules such as CD83 and PD-L1, while also impeding unwanted cell activation by the BCR or the TLR. However, this homeostasis is heavily altered in the HIV context due to the chronic inflammation, excess BAFF and viral proteins. For instance, MZ B-cells are able to class-switch following CD40 engagement and subsequent NF-kB pathway activation. However, in the HIV context, HIV Nef could impede this CSR. HIV gp120 could activate B-cells by cross-linking DC-SIGN an action that is enhanced by BAFF. Excess BAFF could induce TACI-dependent CSR by activating the mTOR pathway, which intersects with the TLR pathway (also engaged due to HIV-mediated recognition by TLR7, expressed by MZ B-cells), lowering the MZ activation threshold. HIV proteins such as Vpr could also directly affect MZp immunoregulatory protein expression such as CD83. Thus, in the HIV context, MZps could possibly lose their immunoregulatory functions, become easily activated and produce poor-affinity antibodies, with possible auto-reactivity.
Paper: Marginal Zone B-Cell Populations and Their Regulatory Potential in the Context of HIV and Other Chronic Inflammatory Conditions. Kim Doyon-Laliberté, et al. Int J Mol Sci. 2022 Mar;23(6):3372. PMC8949885, F2
Pathway figure: Marginal Zone B-Cell Populations and Their Regulatory Potential in the Context of HIV and Other Chronic Inflammatory Conditions
